Reaction: 1,2-Diacyl-sn-glycerol(14:0/16:1(9Z)) (MNXM1091499) + UDP-alpha-D-6-sulfoquinovose (MNXM3379) = Sulfoquinovosyl diacylglycerol(14:0/16:1(9Z)) (MNXM1094135) + UDP (MNXM1102128)
Not balanced or not checked.
Compounds:
- 1,2-Diacyl-sn-glycerol(14:0/16:1(9Z)) (MNXM1091499; biggM:12dgr1401619Z)
- UDP-alpha-D-6-sulfoquinovose (MNXM3379; chebi:60009), C15H21N2O19P2S, charge -3, SMILES O=C1C=CN([C@@H]2O[C@H](COP(=O)([O-])OP(=O)([O-])O[C@H]3O[C@H](CS(=O)(=O)[O-])[C@@H](O)[C@H](O)[C@H]3O)[C@@H](O)[C@H]2O)C(=O)N1
- Sulfoquinovosyl diacylglycerol(14:0/16:1(9Z)) (MNXM1094135; biggM:sqdg1401619Z)
- UDP (MNXM1102128; chebi:58223), C9H11N2O12P2, charge -3, SMILES O=C1C=CN([C@@H]2O[C@H](COP(=O)([O-])OP(=O)([O-])[O-])[C@@H](O)[C@H]2O)C(=O)N1

The same reaction in each source database:
- BiGG: H+ + UDP C9H11N2O12P2 + Sulfoquinovosyl diacylglycerol(14:0/16:1(9Z)) = UDP-6-sulfoquinovose + 1,2-Diacyl-sn-glycerol(14:0/16:1(9Z))

Names: Sulfoquinovosyldiacylglycerol synthase(14:0/16:1(9Z))

Source identifiers: BiGG SQDGS_MYRS_HDE_h
MetaNetX MNXR162766
